References for The SPP1 Holin (SPP1 Holin) Family (TC 1.E.31)
============================================================

Aunpad, R. and W. Panbangred. (2012). Evidence for two putative holin-like peptides encoding genes of Bacillus pumilus strain WAPB4. Curr. Microbiol. 64: 343-348.
Bon, J., N. Mani, and R.K. Jayaswal. (1997). Molecular analysis of lytic genes of bacteriophage 80 alpha of Staphylococcus aureus. Can. J. Microbiol. 43: 612-616.
Durmaz, E. and T.R. Klaenhammer. (2007). Abortive phage resistance mechanism AbiZ speeds the lysis clock to cause premature lysis of phage-infected Lactococcus lactis. J. Bacteriol. 189: 1417-1425.
Fernandes, S. and C. São-José. (2017). Probing the function of the two holin-like proteins of bacteriophage SPP1. Virology 500: 184-189.
Jin, M., T. Ye, and X. Zhang. (2013). Roles of bacteriophage GVE2 endolysin in host lysis at high temperatures. Microbiology 159: 1597-1605.
Krogh, S., S.T. Jørgensen, and K.M. Devine. (1998). Lysis genes of the Bacillus subtilis defective prophage PBSX. J. Bacteriol. 180: 2110-2117.
Kyogoku, K. and J. Sekiguchi. (1996). Cloning and sequencing of a new holin-encoding gene of Bacillus licheniformis. Gene 168: 61-65.